neoantimycin biosynthetic gene cluster from Streptomyces conglobatus (MIBiG BGC0001695)

Organism: Streptomyces conglobatus (NCBI taxon 1653203)
Biosynthetic class: NRPS, Type I
Locus: MH128122.1
Annotation: completeness unknown, quality questionable.

Compounds
neoantimycin: C36H46N2O12, 698.3051 Da; SMILES [H][C@]1(OC(=O)C(C)(C)[C@@H](O)[C@@H](CC2=CC=CC=C2)OC(=O)[C@@H](OC(=O)[C@@H](NC(=O)C2=C(O)C(NC=O)=CC=C2)[C@H](C)OC1=O)C(C)C)[C@@H](C)CC; bioactivity: cytotoxic; database ids npatlas:NPA010703

Genes, in cluster order
natA (AWX24481.1; 173 aa, - strand): RNA polymerase sigma factor. predicted role: regulatory
natB (AWX24482.1; 4699 aa, + strand): non-ribosomal peptide synthetase. predicted role: biosynthetic; domain order Condensation_Starter - AMP-binding - PCP - Condensation_LCL - CAL_domain - PKS_KR - PCP - Condensation_LCL - CAL_domain - PKS_KR - PCP
natC (AWX24483.1; 1434 aa, + strand): type I polyketide synthase. predicted role: biosynthetic; domain order PKS_KS(Hybrid-KS) - PKS_AT - cMT - PCP
natD (AWX24484.1; 2460 aa, + strand): non-ribosomal peptide synthetase. predicted role: biosynthetic; domain order Condensation_LCL - CAL_domain - PKS_KR - PCP - Thioesterase
natE (AWX24485.1; 368 aa, + strand): NADPH dependent ketoreductase. predicted role: biosynthetic, additional
natR (AWX24486.1; 266 aa, + strand): type II thioesterase. predicted role: biosynthetic, additional; domain order Thioesterase
natP (AWX24487.1; 161 aa, - strand): phosphopantetheinyl transferase
natF (AWX24488.1; 495 aa, - strand): acyl-CoA ligase. predicted role: biosynthetic, additional; domain order AMP-binding
natG (AWX24489.1; 82 aa, - strand): acyl carrier protein. predicted role: biosynthetic, additional; domain order PP-binding
natH (AWX24490.1; 329 aa, + strand): phenylacetate-CoA oxygenase
natI (AWX24491.1; 100 aa, + strand): phenylacetate-CoA oxygenase subunit
natJ (AWX24492.1; 259 aa, + strand): phenylacetate-CoA oxygenase subunit PaaI
natK (AWX24493.1; 165 aa, + strand): phenylacetate-CoA oxygenase subunit PaaJ
natL (AWX24494.1; 364 aa, + strand): phenylacetate-CoA oxygenase/reductase subunit PaaK. predicted role: other
natN (AWX24495.1; 279 aa, + strand): tryptophan 2,3-dioxygenase
natO (AWX24496.1; 219 aa, + strand): lipase-esterase. predicted role: biosynthetic, additional; domains Abhydrolase_6
natQ (AWX24497.1; 420 aa, + strand): kynureninase. predicted role: biosynthetic, additional; domain order Aminotran_5

Assembly line
Modules named Unk have no recorded position, so they may be out of order or listed twice.
Module Unk01 on natB (NRPS type1): adenylation selecting threonine [Structure-based inference; Homology]
Module Unk02 on natF (NRPS type1): adenylation selecting anthanillic acid [Structure-based inference; Homology]

References: PMID 29979567